Regulon: PdhR regulon
Species: Oceanospirillum sp. MED92
Database: RegPrecise 3
Biological process: Pyruvate metabolism
Effector: Pyruvate
Regulator family: GntR/Others
Regulator locus tag: MED92_16130
Regulog: PdhR - Oceanospirillales/Alteromonadales
Regulator type: Transcription factor
Regulation mode: repressor
Size: 3 genes in 1 operons
Method: comparative genomics reconstruction; positions are relative to the first gene's start codon

Regulated operons:
Operon pdhR-aceE-aceF
  Sites: ATTGGTATTACCAAT at -262 (score 6.2); ATTGGTCTTACCAAT at -34 (score 6.4)
  pdhR (MED92_16130): Lactate-responsive regulator LldR in Enterobacteria, GntR family
  aceE (MED92_16125): Pyruvate dehydrogenase E1 component (EC 1.2.4.1)
  aceF (MED92_16120): Dihydrolipoamide acetyltransferase component of pyruvate dehydrogenase complex (EC 2.3.1.12)
